Participants:
- strictosidine aglycone [strictosidine aglycone(1+)]: CHEBI:58012; formula C21H25N2O4, charge 1; SMILES C=C[C@H]1[C@H](O)OC=C(C(=O)OC)[C@H]1C[C@@H]1[NH2+]CCc2c1[nH]c1ccccc21
- cathenamine: CHEBI:3472; formula C21H22N2O3, charge 0; SMILES COC(=O)C1=CO[C@@H](C)C2=CN3CCc4c([nH]c5ccccc45)[C@@H]3C[C@H]12
- H2O [water]: CHEBI:15377; formula H2O, charge 0; SMILES O
- H(+) [hydron]: CHEBI:15378; formula H, charge 1; SMILES [H+]
Reaction SMILES (left to right): [H][C@@]1(C[C@@H]2C(C(=O)OC)=CO[C@@H](O)[C@@H]2C=C)[NH2+]CCC2=C1NC1=C2C=CC=C1>>[H][C@]12C[C@@]3([H])C4=C(CCN3C=C1[C@H](C)OC=C2C(=O)OC)C1=C(/C=C\C=C/1)N4.[H]O[H].[H+]
Status: approved, chemically balanced.

Literature: PMID:29147812

These participants make up RHEA:81395: strictosidine aglycone = cathenamine + H2O + H(+)
Cross-references: MetaCyc RXN-8223
Comment: This reaction can occur spontaneously
